PsrA regulon
Burkholderia mallei ATCC 23344, RegPrecise 3

Biological process: Fatty acid degradation
Effector: Oleate
Regulator family: TetR
Regulator locus tag: BMA1275
Regulog: PsrA - Burkholderia
Regulator type: Transcription factor
Regulation mode: repressor
Size: 7 genes in 2 operons
Method: comparative genomics reconstruction; positions are relative to the first gene's start codon

Regulated operons:
Operon fabH-fabD-fabG-acpP-fabF
  Site: GATCAAACGCGGGTATGATG at -177 (score 5.9)
  fabH (BMA0530): 3-oxoacyl-[acyl-carrier-protein] synthase, KASIII (EC 2.3.1.41)
  fabD (BMA0531): Malonyl CoA-acyl carrier protein transacylase (EC 2.3.1.39)
  fabG (BMA0532): 3-oxoacyl-[acyl-carrier protein] reductase (EC 1.1.1.100)
  acpP (BMA0533): Acyl carrier protein
  fabF (BMA0534): 3-oxoacyl-[acyl-carrier-protein] synthase, KASII (EC 2.3.1.41)
Operon psrA-fadD
  Site: ATGAAAACGGCTGTTTCAAT at -74 (score 5.2)
  psrA (BMA1275): Transcriptional regulator for fatty acid degradation PsrA, TetR family
  fadD (BMA1276): Long-chain-fatty-acid--CoA ligase (EC 6.2.1.3)
